PAPPA-AS1 (Homo sapiens): relations recorded in Comparative Toxicogenomics Database

PAPPA-AS1 is affected by 2,3,7,8-tetrachlorodibenzodioxine [PMID 30096437]; doxorubicin [PMID 29803840]; paracetamol [PMID 22230336].